2-(2-aminoethyl)thiazole
organism not stated, Comparative Toxicogenomics Database, MeSH C029345

Interactions in context:
- 2-(2-aminoethyl)thiazole binds to and results in increased activity of HRH1 protein (PMID 2884542)
